Caption: The schematic of the accumulation of zymosterol metabolism in mediating the resistance of Candida species to miltefosine. In the ergosterol biosynthesis pathway, zymosterol is synthesized through sequential enzymatic reactions (e.g., catalyzed by Erg10 and Erg11) and transported to the endoplasmic reticulum (ER) by Osh2. Within the ER, zymosterol is converted to fecosterol by Erg6, ultimately yielding ergosterol for membrane homeostasis. Miltefosine disrupts membrane integrity by inducing ROS. Our study reveals that Osh2 dysfunction prevents zymosterol transport to the ER, leading to its intracellular accumulation. Similarly, ERG6 deletion blocks zymosterol-to-fecosterol conversion, causing zymosterol buildup. Zymosterol accumulation triggers alternative sterol remodeling, restoring membrane stability under miltefosine pressure. Exogenous zymosterol supplementation phenocopies this resistance, confirming its central role in modulating miltefosine susceptibility
Paper: Osh2 mediates Candida species resistance to miltefosine by regulating zymosterol accumulation. Yongqin Wu, et al. Antimicrob Agents Chemother. 2025 Sep;69(9). PMC12406662, F7
Pathway figure: Schematic of the accumulation of zymosterol metabolism in mediating the resistance of Candida species to miltefosine
